Possible Homo sapiens genes, matched automatically to the figure's text: LRP6, LRP5, GSK3B, CTNNB1, AXIN2, APC, TNK1, TNK2, LEF1, BCL9

Caption: The Wnt/β-catenin signaling pathway is at the center of carcinogenesis and tumor progression. Therapeutics targeting this pathway is of great potential in the development of anti-cancer drugs. The agents currently being investigated mainly targets Wnt ligands and receptors (LGK974 I, OMP-54F28, OMP-18R5, OTSA101), the β-catenin destruction complex (Celecoxib, DIF1/3, Genistein, Pyrvinium, G007-LK, XAV939, JW55), β-catenin cytoplasmic–nuclear translocation (WGA) and β-catenin transcriptional complexes (PRI 724, Vitamin D, Retinoid acid, PKF115-584, CGP9049090, SAH-BCL9).
Paper: The regulation of β-catenin activity and function in cancer: therapeutic opportunities. Shuang Shang, et al. Oncotarget. 2017 May 16;8(20):33972-33989. PMC5464927, F4
Pathway figure: Regulation of Beta-catenin activity and function in cancer: therapeutic opportunities
